Pathway figure: Ribosome Biogenesis Serves as a Therapeutic Target for Treating Endometriosis and the Associated Complications
Paper: Ribosome Biogenesis Serves as a Therapeutic Target for Treating Endometriosis and the Associated Complications. Cherry Yin-Yi Chang, et al. Biomedicines. 2022 Jan;10(1):185. PMC8774031, F7
Text mining of the figure suggests these Homo sapiens genes: POLL, POLI, RPL38, RPLP2, MTOR
Text mining of the figure suggests these Mus musculus genes: Rpl38, Rplp2, Snord116, Mtor

Caption: Ribosome biogenesis serves as a therapeutic target for treating endometriosis. The ribosome biogenesis machinery in cells determines energy homeostasis, which is critical to maintain cell growth and proliferation. Endometriosis-induced inflammatory cytokines, e.g., IL-1β and TNF-α, can activate PI3K/AKT/mTOR signaling [], which subsequently promotes RNA polymerase I-mediated rRNA transcription and editing/processing, resulting in continuous cell growth. Development of endometriotic lesions in peritoneal cavity triggers long-term inflammation and neuron fiber formation, leading to chronic pelvic pain. Up-regulation of ribosome biogenesis by endometriosis-related effectors, such as SNORD116, RPLP2 and RPL38 [], may speed up the whole process and provide sufficient energy for further aggressive progression. Blockage of ribosome biogenesis by inhibitors against PI3K/mTOR or RNA polymerase-1 can cause genometoxic shock due to energy shortage and ribosomal protein imbalance, leading to cell cycle arrest and apoptosis via p53/p21 pathway.
